Organism: Homo sapiens
Source: UniProt family, family

Members (4):
PGLYRP1, PGLYRP2, PGLYRP3, PGLYRP4

Category: N-acetylmuramoyl-L-alanine amidase 2